Pathways of T-cell inactivation and mechanisms of monoclonal antibodies
Personalized medicine in non-small cell lung cancer: a review from a pharmacogenomics perspective. Wenxiao Jiang, et al. Acta Pharm Sin B. 2018 Jul;8(4):530-538. PMC6089847, F2

Pathways of T-cell inactivation and mechanisms of monoclonal antibodies. Pembrolizumab, Atezolizumab, and Nivolumab shut off the PD-1/PD-L1 T-cell inactivation pathway, one of many ligand-receptor pathways that contribute to T-Cell inactivation against tumor cells.

Possible Homo sapiens genes, matched automatically to the figure's text: CD80, CD86, CTLA4, TIGIT, HAVCR2
